1,2-Bis(4-nitrophenyl)ethane
KEGG compound C14589
Also called: 4,4'-Dinitrodibenzyl

Properties:
- Formula: C14H12N2O4
- Exact mass: 272.0797
- Mol weight: 272.26

Cross-references:
- CAS: 736-30-1
- PubChem: 17395589
- ChEBI: 34040
- J-GLOBAL: J193.106G
